MNXR164401: flavonoid 3'-monooxygenase

Reaction: a flavone + a reduced flavin + O2 = a 3'-hydroxyflavone + an oxidized flavin + H2O
Not balanced or not checked.
Compounds:
- a flavone (MNXM727066; metacycM:Flavones), C15O2*10, charge 0, SMILES [*]C1=C([*])C([*])=C(C2=C([*])C(=O)C3=C([*])C([*])=C([*])C([*])=C3O2)C([*])=C1[*]
- a reduced flavin (MNXM728238; chebi:62787), C12H11N4O2*, charge 0, SMILES [*]N1C2=CC(C)=C(C)C=C2NC2=C1NC(=O)NC2=O
- O2 (MNXM735438; chebi:15379), O2, charge 0, SMILES O=O
- a 3'-hydroxyflavone (MNXM728439; metacycM:3prime-Hydroxy-Flavones), C15HO3*9, charge 0, SMILES [*]C1=C([*])C([*])=C2C(=O)C([*])=C(C3=C([*])C(O)=C([*])C([*])=C3[*])OC2=C1[*]
- an oxidized flavin (MNXM729100; chebi:60531), C12H8N4O2*, charge -1, SMILES [*]N1C2=CC(C)=C(C)C=C2N=C2C(=O)[N-]C(=O)N=C21
- H2O (WATER; mnx:WATER), H2O, charge 0, SMILES [H]O[H]
EC numbers: 1.14.14.82 (flavonoid 3'-monooxygenase)

The same reaction in each source database:
- MetaCyc RXN-19654: a flavone + a reduced [NADPH-hemoprotein reductase] + dioxygen => a 3'-hydroxyflavone + an oxidized [NADPH-hemoprotein reductase] + H2O
